SLC35E1 (solute carrier family 35, member E1)
Signalling relations curated in SPIKE. Organism: Homo sapiens.

Interacts with: FXYD6 (IP) [PMID 16169070]; MCOLN1 (IP) [PMID 16169070]; LAMA3 (IP) [PMID 16169070]; ABCF3 (IP) [PMID 16169070]